Golph3 (MGI:MGI:1913879)
Organism: Mus musculus
Type: Gene Ontology causal activity model

Other statements:
- Golph3 (located in Golgi apparatus) [direct assay: PMID 11042173]